# Mmwyl1_4437 regulon

Organism: Marinomonas sp. MWYL1
Source: RegPrecise 3
Regulator type: Transcription factor
Size: 2 genes in 1 operons
Method: comparative genomics reconstruction; positions are relative to the first gene's start codon

Regulated operons:
Operon COG0235-COG0329
  Site: ATCTGGACCA-(13)-ATCTGGATGT-(6)-TGGTCCAGAT at -95 (score 14.6)
  COG0235 (Mmwyl1_4438): Ribulose-5-phosphate 4-epimerase and related epimerases and aldolases
  COG0329 (Mmwyl1_4439): Dihydrodipicolinate synthetase

Regulator family: GntR/MocR
Regulator locus tag: Mmwyl1_4437
Regulog: Mmwyl1_4437 - Oceanospirillales/Alteromonadales
